Reaction class: S4a-S4a:*-C1b:O1d+R-O3c+R
KEGG reaction class RC01539 (atom-type changes at the reaction centre, the different atoms and the matched atoms)

[Substrate-product pairs]
  Alkyl sulfenate / S-Alkyl-L-cysteine S-oxide

[Reactions]
  S-Alkyl-L-cysteine S-oxide <=> Alkyl sulfenate + Dehydroalanine (R03901)
